PyrR regulon
Clostridium novyi NT, RegPrecise 3

Biological process: Pyrimidine metabolism
Effector: PyrR
Regulator family: RF00515
Regulog: PyrR - Clostridiaceae
Regulator type: RNA regulatory element
Size: 9 genes in 3 operons
Method: comparative genomics reconstruction; positions are relative to the first gene's start codon

Regulated operons:
- pyrP. Element: GATAATCTTTAATAC... at -215 (score 55.4); GATAACTTTTTAAAT... at -86 (score 43.8). Genes: pyrP (NT01CX_0192): Uracil permease.
- carA-carB. Element: AAAGTCCTTTAAGGT... at -365 (score 35.6); ATTAACCTTTAATTT... at -245 (score 50.9). Genes: carA (NT01CX_0383): Carbamoyl-phosphate synthase small chain (EC 6.3.5.5); carB (NT01CX_0382): Carbamoyl-phosphate synthase large chain (EC 6.3.5.5).
- pyrB-pyrC-pyrF-pyrK-pyrD-pyrE. Element: GCGTGCCTTTAATTC... at -180 (score 33.2). Genes: pyrB (NT01CX_0395): Aspartate carbamoyltransferase (EC 2.1.3.2); pyrC (NT01CX_0394): Dihydroorotase (EC 3.5.2.3); pyrF (NT01CX_0393): Orotidine 5'-phosphate decarboxylase (EC 4.1.1.23); pyrK (NT01CX_0392): Dihydroorotate dehydrogenase electron transfer subunit (EC 1.3.3.1); pyrD (NT01CX_0391): Dihydroorotate dehydrogenase, catalytic subunit (EC 1.3.3.1); pyrE (NT01CX_0390): Orotate phosphoribosyltransferase (EC 2.4.2.10).
